NDP-glucoses (cpd27653) in ModelSEED biochemistry

formula C11H18O14P2R2, charge -2; SMILES *[C@@H]1[C@H](O)[C@@H](COP(=O)([O-])OP(=O)([O-])O[C@@H]2O[C@H](CO)[C@@H](O)[C@H](O)[C@H]2O)O[C@H]1*

Synonyms: a nucleoside diphosphate-glucose; an NDP-glucose; nucleoside diphosphate-glucose

MetaCyc NDP-glucoses

Consumed in:
- NDP-glucoses <=> Nucleoside-Diphosphates (rxn17587, EC 2.4.1.242)
- D-Fructose + NDP-glucoses <=> Sucrose + Nucleoside-Diphosphates (rxn24137, EC 2.4.1.13)
- H+ + 4,4'-Diaponeurosporenic acid + NDP-glucoses <=> Glycosyl-4,4'-diaponeurosporenoate + Nucleoside-Diphosphates (rxn25491, EC 2.4.1.M33)